Distribution of target proteins of dihydromyricetin within the “Alzheimer’s disease pathway”
Computer-aided identification of protein targets of four polyphenols in Alzheimer’s disease (AD) and validation in a mouse AD model. Chaoyun Li, et al. J Biomed Res. 2019;33(2):101-112. PMC6477175, F3

Candidate Homo sapiens genes, from OCR of the figure and alias matching: APP, FES, IDE, LPL, LBP, APOE, BAD, CASP3, FADD, BID, SNCA, C3, CA1
